tetrahydrofolate salvage from 5,10-methenyltetrahydrofolate

Organism: Homo sapiens
Source: HumanCyc (Pathway Commons 12) PWY-6613

General Background Tetrahydrofolate (vitamin B9) and its derivatives, commonly termed folates, are essential cofactors that facilitate the transfer of one-carbon units from donor molecules into important biosynthetic pathways leading to methionine, purine, and pyrimidine biosynthesis. Folates also mediate the interconversion of serine and glycine, play a role in histidine catabolism (PMID 11001804), and in plants are also involved in photorespiration, amino acid metabolism and chloroplastic protein biosynthesis (PMID 11960743) (PMID 12644692). Folates are abundant in green leaves, and folic acid was initially isolated from a large amount (four tons) of spinach leaves. The name folate is derived from the Latin folium (leaf) (PMID 3067148). Folates are modified by the addition of glutamate moieties conjugated one to another via a series of γ-glutamyl links to form an oligo-γ-glutamyl tail. The polyglutamylated forms are usually preferred by the enzymes that use folates since the turnover rate of those compounds is markedly increased (PMID 9190084). In addition, in eukaryotic cells the glutamylated forms of folate facilitate the retention of the vitamin within the cell and its subcellular compartments (PMID 1916088). thf tetrahydrofolate (tetrahydropteroylmonoglutamate, H4PteGlu1, THF) is merely the parent structure of this large family of coenzymes. Members of the family differ in the oxidation state of the pteridine ring, the character of the one-carbon substituent at the N5 and N10 positions (see pwy-2201), and the number of conjugated glutamate residues (see folate polyglutamylation). About This Pathway While plants and many microorganisms can synthesize folate coenzymes by the de novo synthesis pathway (see pwy-6612), many of them are also capable of salvaging folate from different varieties, such as the 5,10-methenyl form, or the 5- or 10-formyl forms. This pathway describes the conversion of pre-existing 5,10-methylenetetrahydrofolate and 10-formyl-tetrahydrofolate to tetrahydrofolate. As vertebrates are not able to synthesize folate in vivo, they are absolutely dependent on nutritional sources, making folate a vitamin. Food folates exist mainly as the polyglutamylated forms 5-methyl-tetrahydrofolate and 10-formyl-tetrahydrofolate (formyl-H4PteGlun) (PMID 405403). The polyglutamyl folates are hydrolyzed to monoglutamate forms by hs06361-monomer, and metabolized 5-methyl-H4PteGlu1. More about that process is found at the pathway glutamate removal from folates. Insufficient supply of the vitamin in vertebrates leads to anemia in adults, and has been shown to cause neural tube malformation in human embryos (PMID 11744531). In addition, folate defficiency has been linked to a number of other birth defects, several types of cancer, dementia, affective disorders, Down's syndrom, and serious conditions affecting pregnancy outcome (for a review, see (PMID 11001804)).

Steps in order:

(1) 5,10-methenyltetrahydrofolate + H2O ↔ 10-formyl-tetrahydrofolate + H+
NAD-dependent methylene tetrahydrofolate dehydrogenase-cyclohydrolase; may provide formyltetrahydrofolate for formylmethionyl tRNA synthesis; involved in initiation of mitochondrial protein synthesis. Summary: This gene encodes a nuclear-encoded mitochondrial bifunctional enzyme with methylenetetrahydrofolate dehydrogenase and methenyltetrahydrofolate cyclohydrolase activities. The enzyme functions as a homodimer and is unique in its absolute requirement for magnesium and inorganic phosphate. Formation of the enzyme-magnesium complex allows binding of NAD. (PMID 11125071)
H2O + 5,10-methenyltetrahydrofolate -> 10-formyl-tetrahydrofolate + H+
Location: cytosol
Enzyme or catalyst: methenyltetrahydrofolate cyclohydrolase [multifunctional] | bifunctional methylenetetrahydrofolate dehydrogenase/cyclohydrolase mitochondrial precursor (HS17032-MONOMER) | Methenyltetrahydrofolate cyclohydrolase (MTHFD2L) | bifunctional methylenetetrahydrofolate dehydrogenase/cyclohydrolase mitochondrial precursor (HS16727-MONOMER) | Formyltetrahydrofolate synthetase (MTHFD1) [mitochondrion] | Methenyltetrahydrofolate cyclohydrolase (MTHFD2) [mitochondrion] | bifunctional methylenetetrahydrofolate dehydrogenase/cyclohydrolase mitochondrial precursor (HS17649-MONOMER) | C1 tetrahydrofolate synthase cytoplasmic C1 THF synthase (HS17767-MONOMER) | C1 tetrahydrofolate synthase cytoplasmic C1 THF synthase (HS16595-MONOMER) (EC 3.5.4.9)
Where:
  methenyltetrahydrofolate cyclohydrolase [multifunctional] = complex of Formyltetrahydrofolate synthetase (MTHFD1)
References, PMID: 1881876, 2587219, 8218174
Followed by: step 2

(2) 5-phospho-ribosyl-glycineamide + 10-formyl-tetrahydrofolate → 5'-phosphoribosyl-N-formylglycineamide + tetrahydrofolate + H+
Trifunctional polypeptide; has phosphoribosylaminoimidazole synthetase, phosphoribosylglycinamide formyltransferase and synthetase activity; required for de novo purine biosynthesis. Summary: The protein encoded by this gene is a trifunctional polypeptide. It has phosphoribosylglycinamide formyltransferase, phosphoribosylglycinamide synthetase, phosphoribosylaminoimidazole synthetase activity which is required for de novo purine biosynthesis. This enzyme is highly conserved in vertebrates. Alternative splicing of this gene results in two transcript variants encoding different isoforms. (PMID 11125071)
10-formyl-tetrahydrofolate + 5-phospho-ribosyl-glycineamide -> 5'-phosphoribosyl-N-formylglycineamide + tetrahydrofolate + H+
Location: cytosol
Enzyme or catalyst: GART [cytoplasm] (EC 2.1.2.2)
Where:
  5-phospho-ribosyl-glycineamide = N(1)-(5-phospho-D-ribosyl)glycinamide
  5'-phosphoribosyl-N-formylglycineamide = N(2)-formyl-N(1)-(5-phospho-D-ribosyl)glycinamide
References, PMID: 12450384, 10830953, 2050105, 9328467, 9224613, 2147474, 6232198, 2183217

Genes (9): GART, HS16595-MONOMER, HS16727-MONOMER, HS17032-MONOMER, HS17649-MONOMER, HS17767-MONOMER, MTHFD1, MTHFD2, MTHFD2L